microRNA: hsa-miR-6085
Species: Homo sapiens
Database: miRTarBase
Content: experimentally tested microRNA to target interactions; genes are those of the organism named

Weak evidence from HITS-CLIP, PMID 19536157 (2):
- FSTL3 (follistatin like 3)
- GRID1 (glutamate ionotropic receptor delta type subunit 1)

Weak evidence from HITS-CLIP, PMID 22927820 (1):
PKD1

Weak evidence from HITS-CLIP, PMID 23313552 (1):
- GOLGA3 (golgin A3)

Weak evidence from HITS-CLIP, PMID 23824327 (4):
- ALDOC (aldolase, fructose-bisphosphate C)
- CCDC121 (coiled-coil domain containing 121)
- KANK4 (KN motif and ankyrin repeat domains 4)
- PTDSS2 (phosphatidylserine synthase 2)

Weak evidence from PAR-CLIP, PMID 20371350 (6):
NF2 LIPG PLAGL2 TOB2 SOX4 RAP1GAP2

Weak evidence from PAR-CLIP, PMID 21572407 (3):
RAF1, HBP1, STAMBP

Weak evidence from PAR-CLIP, PMID 22100165 (1):
MLLT11

Weak evidence from PAR-CLIP, PMID 23446348 (4):
POLR3G GIGYF1 ANKRD52 MCM7

Weak evidence from PAR-CLIP, PMID 23592263 (20):
ANKRD13B ANKRD42 BANP BARHL1 FSCN1 GJB1 IDS KCTD15 LMBR1L METTL6 MKNK2 MTRF1L OR2C3 PHB2 RPS6KA4 RTBDN SEMA3F SYNGR2 TMEM91 UBQLN4

Weak evidence from PAR-CLIP, PMID 23708386 (1):
MEF2D

Weak evidence from PAR-CLIP, PMID 24398324 (2):
MAPK1 SLC5A6

Weak evidence from PAR-CLIP, PMID 26701625 (30):
TRAF7, NCOR2, NFIC, SLC25A22, RNF40, PKM, SLC7A5, TMEM127, LMNB2, SPRY4, NCEH1, AP1B1, PTPA, KMT2A, KMT2B, EHD2, AGAP1, SF1, NIBAN2, ASB16, STIP1, PRRC2B, NECTIN1, DLG5, KCNH2,
HSD3B7, ZC3H7B, SEC22C, APOBEC3C, INTS3

Weak evidence from PAR-CLIP, PMID 27292025 (3):
- VHLL (VHL like)
- MYBL2 (MYB proto-oncogene like 2)
- TMEM184B (transmembrane protein 184B)
